Alternate Carbon Metabolism in Escherichia coli C
Subsystem of iEC1344_C, a genome-scale metabolic model of Escherichia coli C. It holds 192 reactions and 165 genes.
The model file names no subsystems; reactions are grouped by the subsystem or pathway that their identifiers have in BiGG, VMH, KEGG or MetaCyc, so a group may be only a fragment of its pathway.

1. 3-hydroxycinnamate hydroxylase, EC 1.14.13.127
   3-hydroxycinnamic acid + H+ + Nicotinamide adenine dinucleotide - reduced + O2 => 2,3-dihydroxicinnamic acid + H2O + Nicotinamide adenine dinucleotide  (cytosol)
   Genes: MhpA

2. 2,3-dihydroxycinnamate 1,2-dioxygenase, EC 1.13.11.16
   2,3-dihydroxicinnamic acid + O2 => H+ + 2-hydroxy-6-ketononatrienedioate  (cytosol)
   Genes: MhpB

3. 2-hydroxy-6-ketononotrienedioate hydrolase, EC 3.7.1.14
   H2O + 2-hydroxy-6-ketononatrienedioate => Fumarate + H+ + 2-Oxopent-4-enoate  (cytosol)
   Genes: MhpC

4. 2-oxopent-4-enoate hydratase, EC 4.2.1.80
   H2O + 2-Oxopent-4-enoate => 4-Hydroxy-2-oxopentanoate  (cytosol)
   Genes: MhpD

5. 4-hydroxy-2-oxopentanoate aldolase, EC 4.1.3.39, 4.1.2.n4
   4-Hydroxy-2-oxopentanoate => Acetaldehyde + Pyruvate  (cytosol)
   Genes: MhpE

6. Aldehyde dehydrogenase (acetaldehyde, NAD), EC 1.2.1.3, 1.2.1.5
   Acetaldehyde + H2O + Nicotinamide adenine dinucleotide => Acetate + 2 H+ + Nicotinamide adenine dinucleotide - reduced  (cytosol)
   Genes: PuuC

7. Aldehyde dehydrogenase (acetaldehyde, NADP), EC 1.2.1.4, 1.2.1.-, 1.2.1.5
   Acetaldehyde + H2O + Nicotinamide adenine dinucleotide phosphate => Acetate + 2 H+ + Nicotinamide adenine dinucleotide phosphate - reduced  (cytosol)
   Genes: AldB

8. 2-dehydro-3-deoxy-6-phosphogalactonate aldolase, EC 4.1.2.21, 4.1.2.55
   2-Dehydro-3-deoxy-D-galactonate 6-phosphate <=> Glyceraldehyde 3-phosphate + Pyruvate  (cytosol)
   Genes: DgoA

9. Tagatose-bisphosphate aldolase, EC 4.1.2.40
   D-Tagatose 1,6-biphosphate <=> Dihydroxyacetone phosphate + Glyceraldehyde 3-phosphate  (cytosol)
   Genes: (KbaZ and KbaY) or (GatZ and GatY)

10. L-fuculose 1-phosphate aldolase, EC 4.1.2.17
   L-Fuculose 1-phosphate <=> Dihydroxyacetone phosphate + L-Lactaldehyde  (cytosol)
   Genes: YgbL or FucA

11. Glycerol-3-phosphate dehydrogenase (NADP), EC 1.1.1.94
   Glycerol 3-phosphate + Nicotinamide adenine dinucleotide phosphate <=> Dihydroxyacetone phosphate + H+ + Nicotinamide adenine dinucleotide phosphate - reduced  (cytosol)
   Genes: GpsA

12. Rhamnulose-1-phosphate aldolase, EC 4.1.2.19
   L-Rhamnulose 1-phosphate <=> Dihydroxyacetone phosphate + L-Lactaldehyde  (cytosol)
   Genes: RhaD

13. Lactaldehyde dehydrogenase, EC 1.2.1.22
   H2O + L-Lactaldehyde + Nicotinamide adenine dinucleotide => 2 H+ + L-Lactate + Nicotinamide adenine dinucleotide - reduced  (cytosol)
   Genes: AldA

14. Lacaldehyde reductase (S-propane-1,2-diol forming), EC 1.1.1.77
   H+ + L-Lactaldehyde + Nicotinamide adenine dinucleotide - reduced <=> (S)-Propane-1,2-diol + Nicotinamide adenine dinucleotide  (cytosol)
   Genes: FucO

15. Methylisocitrate lyase, EC 4.1.3.30
   Methylisocitrate <=> Pyruvate + Succinate  (cytosol)
   Genes: PrpB

16. Propanoyl-CoA: succinate CoA-transferase, EC 2.8.3.1
   Propanoyl-CoA + Succinate => Propionate (n-C3:0) + Succinyl-CoA  (cytosol)
   Genes: ScpC

17. Acetate-CoA ligase (ADP-forming), EC 6.2.1.13
   ATP + Coenzyme A + Propionate (n-C3:0) => ADP + Phosphate + Propanoyl-CoA  (cytosol)
   Genes: Acs

18. 2-methylcitrate synthase, EC 2.3.3.5
   H2O + Oxaloacetate + Propanoyl-CoA => 2-Methylcitrate + Coenzyme A + H+  (cytosol)
   Genes: PrpC

19. 2-methylcitrate dehydratase, EC 4.2.1.79
   2-Methylcitrate => Cis-2-Methylaconitate + H2O  (cytosol)
   Genes: PrpD

20. 2-methylisocitrate dehydratase, EC 4.2.1.99
   Cis-2-Methylaconitate + H2O <=> Methylisocitrate  (cytosol)
   Genes: AcnB

21. 2-methylisocitrate dehydratase, EC 4.2.1.99
   Cis-2-Methylaconitate + H2O => Methylisocitrate  (cytosol)
   Genes: AcnB

22. Phosphate acetyltransferase, EC 2.3.1.8, 2.3.1.222
   Phosphate + Propanoyl-CoA => Coenzyme A + Propanoyl phosphate  (cytosol)
   Genes: Pta

23. Methylmalonyl-CoA mutase
   Succinyl-CoA => (S)-Methylmalonyl-CoA  (cytosol)
   Genes: ScpA

24. Methylmalonyl-CoA decarboxylase, EC 4.1.1.9, 4.1.1.41
   H+ + (S)-Methylmalonyl-CoA => CO2 + Propanoyl-CoA  (cytosol)
   Genes: ScpB

25. Methylmalonyl-CoA epimerase, EC 5.1.99.1
   (R)-Methylmalonyl-CoA <=> (S)-Methylmalonyl-CoA  (cytosol)

26. Methylmalonyl-CoA mutase, EC 5.4.99.2
   Succinyl-CoA => (R)-Methylmalonyl-CoA  (cytosol)
   Genes: ScpA

27. Alpha-amylase (periplasm)
   1,4-alpha-D-glucan => Maltohexaose  (periplasm)
   Genes: MalS

28. 3-(3-hydroxy-phenyl)propionate hydroxylase, EC 1.14.13.127
   3-(3-hydroxy-phenyl)propionate + H+ + Nicotinamide adenine dinucleotide - reduced + O2 => 3-(2,3-Dihydroxyphenyl)propanoate + H2O + Nicotinamide adenine dinucleotide  (cytosol)
   Genes: MhpA

29. 2,3-dihydroxypheylpropionate 1,2-dioxygenase, EC 1.13.11.16
   3-(2,3-Dihydroxyphenyl)propanoate + O2 => H+ + 2-Hydroxy-6-oxonona-2,4-diene-1,9-dioate  (cytosol)
   Genes: MhpB

30. 2-hydroxy-6-ketonona-2,4-dienedioic acid hydrolase, EC 3.7.1.14
   H2O + 2-Hydroxy-6-oxonona-2,4-diene-1,9-dioate => H+ + 2-Oxopent-4-enoate + Succinate  (cytosol)
   Genes: MhpC

31. Arbutin 6-phosphate glucohydrolase, EC 3.2.1.86
   Arbutin 6-phosphate + H2O => D-Glucose 6-phosphate + Hydroquinone  (cytosol)
   Genes: BglA

32. Fructoselysine phosphate deglycase
   Fructoselysine Phosphate + H2O <=> D-Glucose 6-phosphate + L-Lysine  (cytosol)
   Genes: FrlB

33. Phosphoglucomutase, EC 5.4.2.2, 5.4.2.8, 5.4.2.5
   D-Glucose 1-phosphate <=> D-Glucose 6-phosphate  (cytosol)
   Genes: YqaB or Pgm

34. Alpha,alpha-trehalose-phosphate synthase (UDP-forming), EC 2.4.1.15
   D-Glucose 6-phosphate + UDPglucose => H+ + Alpha,alpha'-Trehalose 6-phosphate + UDP  (cytosol)
   Genes: OtsA

35. Trehalose-6-phosphate hydrolase, EC 3.2.1.93, 3.2.1.122
   H2O + Alpha,alpha'-Trehalose 6-phosphate => D-Glucose 6-phosphate + D-Glucose  (cytosol)
   Genes: TreC

36. D-glucose O-acetyltransferase, EC 2.3.1.79
   Acetyl-CoA + D-Glucose <=> 6-Acetyl-D-glucose + Coenzyme A  (cytosol)
   Genes: Maa

37. Xylose isomerase, EC 5.3.1.5
   D-Glucose <=> D-Fructose  (cytosol)
   Genes: XylA

38. Hexokinase (D-fructose:ATP), EC 2.7.1.1, 2.7.1.4
   ATP + D-Fructose => ADP + D-Fructose 6-phosphate + H+  (cytosol)
   Genes: Mak

39. Allulose 6-phosphate epimerase, EC 5.1.3.-
   Allulose 6-phosphate <=> D-Fructose 6-phosphate  (cytosol)
   Genes: AlsE

40. D-fructose 6-phosphate phosphatase
   D-Fructose 6-phosphate + H2O => D-Fructose + Phosphate  (cytosol)
   Genes: YbiV

41. Mannitol-1-phosphate 5-dehydrogenase, EC 1.1.1.17
   D-Mannitol 1-phosphate + Nicotinamide adenine dinucleotide <=> D-Fructose 6-phosphate + H+ + Nicotinamide adenine dinucleotide - reduced  (cytosol)
   Genes: MtlD

42. Mannose-6-phosphate isomerase, EC 5.3.1.8
   D-Mannose 6-phosphate <=> D-Fructose 6-phosphate  (cytosol)
   Genes: ManA

43. Sorbitol-6-phosphate dehydrogenase, EC 1.1.1.140
   Nicotinamide adenine dinucleotide + D-Sorbitol 6-phosphate <=> D-Fructose 6-phosphate + H+ + Nicotinamide adenine dinucleotide - reduced  (cytosol)
   Genes: SrlD

44. Trehalose-phosphatase, EC 3.1.3.12
   H2O + Alpha,alpha'-Trehalose 6-phosphate => Phosphate + Trehalose  (cytosol)
   Genes: OtsB

45. Alpha,alpha-trehalase, EC 3.2.1.28
   H2O + Trehalose => 2 D-Glucose  (cytosol)
   Genes: TreF

46. Acetyl-CoA:acetoacetyl-CoA transferase, EC 2.8.3.9, 2.8.3.8
   Acetoacetate + Acetyl-CoA => Acetoacetyl-CoA + Acetate  (cytosol)
   Genes: AtoD and AtoA

47. N-acetylmuramate 6-phosphate hydrolase, EC 4.2.1.126
   N-acetylmuramate 6-phosphate + H2O => N-Acetyl-D-glucosamine 6-phosphate + D-Lactate  (cytosol)
   Genes: MurQ

48. N-acetylglucosamine-6-phosphate deacetylase, EC 3.5.1.25
   N-Acetyl-D-glucosamine 6-phosphate + H2O => Acetate + D-Glucosamine 6-phosphate  (cytosol)
   Genes: NagA

49. Glucosamine-6-phosphate deaminase, EC 3.5.99.6
   D-Glucosamine 6-phosphate + H2O => D-Fructose 6-phosphate + Ammonium  (cytosol)
   Genes: NagB

50. N-acetylmannosamine 6-phosphate epimerase, EC 5.1.3.9
   N-Acetyl-D-mannosamine 6-phosphate <=> N-Acetyl-D-glucosamine 6-phosphate  (cytosol)
   Genes: NanE

51. Arabinose-5-phosphate isomerase, EC 5.3.1.13
   D-Ribulose 5-phosphate <=> D-Arabinose 5-phosphate  (cytosol)
   Genes: KdsD or GutQ

52. N-Acetylneuraminate lyase, EC 4.1.3.3
   N-Acetylneuraminate => N-Acetyl-D-mannosamine + Pyruvate  (cytosol)
   Genes: NanA

53. N-acetyl-D-mannosamine kinase, EC 2.7.1.60
   N-Acetyl-D-mannosamine + ATP => N-Acetyl-D-mannosamine 6-phosphate + ADP + H+  (cytosol)
   Genes: NanK

54. Alcohol dehydrogenase (glycerol), EC 1.1.1.72, 1.1.1.21
   D-Glyceraldehyde + H+ + Nicotinamide adenine dinucleotide - reduced <=> Glycerol + Nicotinamide adenine dinucleotide  (cytosol)
   Genes: FrmA

55. Glycerol dehydrogenase, EC 1.1.1.6
   Glycerol + Nicotinamide adenine dinucleotide => Dihydroxyacetone + H+ + Nicotinamide adenine dinucleotide - reduced  (cytosol)
   Genes: GldA

56. Dihydroxyacetone phosphotransferase, EC 2.7.1.121
   Dihydroxyacetone + Phosphoenolpyruvate => Dihydroxyacetone phosphate + Pyruvate  (cytosol)
   Genes: DhaK and DhaL and DhaM and PtsH and PtsI

57. Glycerol kinase, EC 2.7.1.30
   ATP + Glycerol => ADP + Glycerol 3-phosphate + H+  (cytosol)
   Genes: GlpK

58. Glycerol-3-phosphatase, EC 3.1.3.2, 3.1.3.21
   Glycerol 3-phosphate + H2O => Glycerol + Phosphate  (cytosol)
   Genes: YbiV

59. Aldehyde dehydrogenase (phenylacetaldehyde, NAD), EC 1.2.1.5, 1.2.1.39
   H2O + Nicotinamide adenine dinucleotide + Phenylacetaldehyde <=> 2 H+ + Nicotinamide adenine dinucleotide - reduced + Phenylacetic acid  (cytosol)
   Genes: FeaB

60. Adenosine hydrolase, EC 3.2.2.8, 3.2.2.7, 3.2.2.1
   Adenosine + H2O => Adenine + D-Ribose  (cytosol)
   Genes: RihC

61. Ribokinase, EC 2.7.1.15
   ATP + D-Ribose => ADP + H+ + Alpha-D-Ribose 5-phosphate  (cytosol)
   Genes: RbsK

62. Ribose 5-phosphate phosphatase
   H2O + Alpha-D-Ribose 5-phosphate => Phosphate + D-Ribose  (cytosol)
   Genes: YbiV

63. Phosphopentomutase, EC 5.4.2.7, 5.4.2.2
   Alpha-D-Ribose 1-phosphate <=> Alpha-D-Ribose 5-phosphate  (cytosol)
   Genes: YhfW or DeoB

64. Aldehyde dehydrogenase (propanal, NADP)
   H2O + Nicotinamide adenine dinucleotide phosphate + Propanal => 2 H+ + Nicotinamide adenine dinucleotide phosphate - reduced + Propionate (n-C3:0)  (cytosol)
   Genes: AldB

65. Aldehyde dehydrogenase (butanal, NAD)
   Butanal + H2O + Nicotinamide adenine dinucleotide => Butyrate (n-C4:0) + 2 H+ + Nicotinamide adenine dinucleotide - reduced  (cytosol)

66. Acetyl-CoA:butyrate-CoA transferase, EC 2.8.3.8
   Acetyl-CoA + Butyrate (n-C4:0) => Acetate + Butanoyl-CoA  (cytosol)
   Genes: AtoD and AtoA

67. Allose kinase, EC 2.7.1.55
   D-Allose + ATP => ADP + D-Allose 6-phosphate + H+  (cytosol)
   Genes: AlsK

68. Allose 6-phosphate isomerase, EC 5.3.1.6
   D-Allose 6-phosphate <=> Allulose 6-phosphate  (cytosol)
   Genes: RpiB

69. Allantoate amidohydrolase, EC 3.5.3.9
   Allantoate + 2 H2O + 2 H+ => CO2 + 2 Ammonium + (-)-Ureidoglycolate  (cytosol)
   Genes: AllC

70. Ureidoglycolate dehydrogenase, EC 1.1.1.154, 1.1.1.350
   Nicotinamide adenine dinucleotide + (-)-Ureidoglycolate => H+ + Nicotinamide adenine dinucleotide - reduced + Oxalureate  (cytosol)
   Genes: AllD

71. Altronate hydrolase, EC 4.2.1.7
   D-Altronate => 2-Dehydro-3-deoxy-D-gluconate + H2O  (cytosol)
   Genes: UxaA

72. 2-dehydro-3-deoxygluconokinase, EC 2.7.1.45, 2.7.1.178
   2-Dehydro-3-deoxy-D-gluconate + ATP => 2-Dehydro-3-deoxy-D-gluconate 6-phosphate + ADP + H+  (cytosol)
   Genes: KdgK

73. Cinnamate dioxygenase, EC 1.14.12.19
   Trans-Cinnamate + H+ + Nicotinamide adenine dinucleotide - reduced + O2 => Cis-3-(3-carboxyethenyl)-3,5-cyclohexadiene-1,2-diol + Nicotinamide adenine dinucleotide  (cytosol)
   Genes: HcaE and HcaF and HcaC and HcaD

74. 2,3-dihydroxycinnamate dehydrogenase, EC 1.3.1.87
   Cis-3-(3-carboxyethenyl)-3,5-cyclohexadiene-1,2-diol + Nicotinamide adenine dinucleotide => 2,3-dihydroxicinnamic acid + H+ + Nicotinamide adenine dinucleotide - reduced  (cytosol)
   Genes: HcaB

75. L-arabinose isomerase, EC 5.3.1.4, 5.3.1.5
   L-Arabinose <=> L-Ribulose  (cytosol)
   Genes: AraA

76. L-ribulokinase (L-ribulose), EC 2.7.1.16
   ATP + L-Ribulose => ADP + H+ + L-Ribulose 5-phosphate  (cytosol)
   Genes: AraB

77. L-ribulose-phosphate 4-epimerase, EC 5.1.3.4
   L-Ribulose 5-phosphate <=> D-Xylulose 5-phosphate  (cytosol)
   Genes: UlaF or YiaS or AraD

78. 2,3-diaminopropionate amonnia lyase, EC 4.3.1.15
   2,3-diaminopropionate + H2O => 2 Ammonium + Pyruvate  (cytosol)
   Genes: YgeX

79. Diacetylchitobiose-6-phosphate hydrolase
   Diacetylchitobiose-6-phosphate + H2O => N-Acetyl-D-glucosamine 6-phosphate + N-Acetyl-D-glucosamine  (cytosol)
   Genes: ChbF

80. Cytidine hydrolase, EC 3.2.2.3, 3.2.2.8
   Cytidine + H2O => Cytosine + D-Ribose  (cytosol)
   Genes: RihB or RihA or RihC

81. 2,5-diketo-D-gluconate reductase
   2,5-diketo-D-gluconate + H+ + Nicotinamide adenine dinucleotide phosphate - reduced => 2-Dehydro-L-gulonate + Nicotinamide adenine dinucleotide phosphate  (cytosol)
   Genes: DkgB or DkgA

82. 2-Dehydro-L-gulonate reductase to gluconate (NADH)
   2-Dehydro-L-gulonate + H+ + Nicotinamide adenine dinucleotide - reduced => D-Gluconate + Nicotinamide adenine dinucleotide  (cytosol)
   Genes: GhrB

83. 5-dehydro-D-gluconate reductase, EC 1.1.1.69
   5-Dehydro-D-gluconate + H+ + Nicotinamide adenine dinucleotide phosphate - reduced <=> D-Gluconate + Nicotinamide adenine dinucleotide phosphate  (cytosol)
   Genes: IdnO

84. Gluconokinase, EC 2.7.1.12
   ATP + D-Gluconate => 6-Phospho-D-gluconate + ADP + H+  (cytosol)
   Genes: IdnK or GntK

85. 2-Dehydro-L-gulonate reductase to gluconate (NADPH)
   2-Dehydro-L-gulonate + H+ + Nicotinamide adenine dinucleotide phosphate - reduced => D-Gluconate + Nicotinamide adenine dinucleotide phosphate  (cytosol)
   Genes: GhrB

86. 2-dehydro-L-gulonate reductase (NADH)
   2-Dehydro-L-gulonate + H+ + Nicotinamide adenine dinucleotide - reduced => L-Idonate + Nicotinamide adenine dinucleotide  (cytosol)
   Genes: GhrB

87. L-idonate 5-dehydrogenase, EC 1.1.1.264, 1.1.1.366
   5-Dehydro-D-gluconate + H+ + Nicotinamide adenine dinucleotide - reduced <=> L-Idonate + Nicotinamide adenine dinucleotide  (cytosol)
   Genes: IdnD

88. 2-dehydro-L-gulonate reductase (NADPH)
   2-Dehydro-L-gulonate + H+ + Nicotinamide adenine dinucleotide phosphate - reduced => L-Idonate + Nicotinamide adenine dinucleotide phosphate  (cytosol)
   Genes: GhrB

89. 2,5-diketo-D-gluconate reductase (NADH)
   2,5-diketo-D-gluconate + H+ + Nicotinamide adenine dinucleotide - reduced => 5-Dehydro-D-gluconate + Nicotinamide adenine dinucleotide  (cytosol)
   Genes: GhrB

90. L-indonate 5-dehydrogenase (NADP), EC 1.1.1.264
   5-Dehydro-D-gluconate + H+ + Nicotinamide adenine dinucleotide phosphate - reduced => L-Idonate + Nicotinamide adenine dinucleotide phosphate  (cytosol)
   Genes: IdnD

91. 2,5-diketo-D-gluconate reductase (NADPH), EC 1.1.1.215
   2,5-diketo-D-gluconate + H+ + Nicotinamide adenine dinucleotide phosphate - reduced => 5-Dehydro-D-gluconate + Nicotinamide adenine dinucleotide phosphate  (cytosol)
   Genes: GhrB

92. Dihydropteridine reductase, EC 1.5.1.34
   6,7-Dihydropteridine + 3 H+ + Nicotinamide adenine dinucleotide phosphate - reduced => Nicotinamide adenine dinucleotide phosphate + 5,6,7,8-tetrahydropteridine  (cytosol)
   Genes: NfsB Closed in the default model.

93. 2,3 dioxo-L-gulonate reductase, EC 1.1.1.130
   2,3-Dioxo-L-gulonate + H+ + Nicotinamide adenine dinucleotide - reduced => 3-Dehydro-L-gulonate + Nicotinamide adenine dinucleotide  (cytosol)
   Genes: YiaK

94. 3-keto-L-gulonate kinase, EC 2.7.1.53
   3-Dehydro-L-gulonate + ATP => 3-keto-L-gulonate-6-phosphate + ADP + H+  (cytosol)
   Genes: LyxK

95. 3-keto-L-gulonate 6-phosphate decarboxylase, EC 4.1.1.85
   3-keto-L-gulonate-6-phosphate + H+ => CO2 + L-Xylulose 5-phosphate  (cytosol)
   Genes: UlaD or YiaQ

96. L-xylulose 5-phosphate 3-epimerase, EC 5.-.-.-, 5.1.3.22
   L-Xylulose 5-phosphate => L-Ribulose 5-phosphate  (cytosol)
   Genes: UlaE

97. Dihydropteridine reductase (NADH), EC 1.5.1.34
   6,7-Dihydropteridine + 3 H+ + Nicotinamide adenine dinucleotide - reduced => Nicotinamide adenine dinucleotide + 5,6,7,8-tetrahydropteridine  (cytosol)
   Genes: NfsB Closed in the default model.

98. D(-)-tartrate dehydratase, EC 4.2.1.81
   D-tartrate => H2O + Oxaloacetate  (cytosol)
   Genes: FumB

99. L-ascorbate 6-phosphate lactonase, EC 3.1.1.-
   L-ascorbate-6-phosphate + H2O => 3-keto-L-gulonate-6-phosphate + H+  (cytosol)
   Genes: UlaG

100. L-fucose isomerase, EC 5.3.1.3
   L-Fucose <=> L-fuculose  (cytosol)
   Genes: FucI

101. L-fuculokinase, EC 2.7.1.51
   ATP + L-fuculose => ADP + L-Fuculose 1-phosphate + H+  (cytosol)
   Genes: FucK

102. Beta-fructofuranosidase, EC 3.2.1.26
   H2O + Sucrose 6-phosphate => D-Fructose + D-Glucose 6-phosphate  (cytosol)

103. Fructose-1-phosphate kinase, EC 2.7.1.56
   ATP + D-Fructose 1-phosphate => ADP + D-Fructose 1,6-bisphosphate + H+  (cytosol)
   Genes: FruK

104. Fructoselysine 3-epimerase
   Psicoselysine <=> Fructoselysine  (cytosol)
   Genes: FrlC

105. Fructoselysine Kinase
   ATP + Fructoselysine => ADP + Fructoselysine Phosphate + H+  (cytosol)
   Genes: FrlD

106. Glycerol-2-phosphate phosphatase, EC 3.1.3.19
   Glycerol 2-phosphate + H2O => Glycerol + Phosphate  (cytosol)
   Genes: SuhB

107. Glycerol 2-phosphate phosphatase (periplasmic), EC 3.1.3.19
   Glycerol 2-phosphate + H2O => Glycerol + Phosphate  (periplasm)
   Genes: AphA

108. Glucarate dehydratase, EC 4.2.1.40
   D-Glucarate => 5-Dehydro-4-deoxy-D-glucarate + H2O  (cytosol)
   Genes: GudX or GudD

109. 5-dehydro-4-deoxyglucarate aldolase, EC 4.1.2.20
   5-Dehydro-4-deoxy-D-glucarate => 2-Hydroxy-3-oxopropanoate + Pyruvate  (cytosol)
   Genes: GarL

110. Hydroxypyruvate isomerase, EC 5.3.1.22
   Hydroxypyruvate <=> 2-Hydroxy-3-oxopropanoate  (cytosol)
   Genes: Hyi

111. Tartronate semialdehyde reductase, EC 1.1.1.60
   2-Hydroxy-3-oxopropanoate + H+ + Nicotinamide adenine dinucleotide - reduced <=> (R)-Glycerate + Nicotinamide adenine dinucleotide  (cytosol)
   Genes: GlxR or GarR

112. Galactarate dehydratase, EC 4.2.1.42
   D-Galactarate => 5-Dehydro-4-deoxy-D-glucarate + H2O  (cytosol)
   Genes: GarD

113. L-galactonate oxidoreductase, EC 1.1.1.
   L-Galactonate + Nicotinamide adenine dinucleotide => H+ + Nicotinamide adenine dinucleotide - reduced + D-Tagaturonate  (cytosol)
   Genes: YjjN

114. Glucuronate isomerase (D-galacturonate), EC 5.3.1.12
   D-Galacturonate <=> D-Tagaturonate  (cytosol)
   Genes: UxaC

115. Tagaturonate reductase, EC 1.1.1.58
   D-Altronate + Nicotinamide adenine dinucleotide <=> H+ + Nicotinamide adenine dinucleotide - reduced + D-Tagaturonate  (cytosol)
   Genes: UxaB

116. Galactonate dehydratase, EC 4.2.1.140, 4.2.1.6
   D-Galactonate => 2-Dehydro-3-deoxy-D-galactonate + H2O  (cytosol)
   Genes: DgoD

117. 2-dehydro-3-deoxygalactonokinase, EC 2.7.1.58, 2.7.1.178
   2-Dehydro-3-deoxy-D-galactonate + ATP => 2-Dehydro-3-deoxy-D-galactonate 6-phosphate + ADP + H+  (cytosol)
   Genes: DgoK

118. Aldose-1-epimerase, EC 5.1.3.3
   Beta D-Galactose => D-Galactose  (periplasm)
   Genes: GalM

119. A-galactosidase (melibiose), EC 3.2.1.22
   H2O + Melibiose => D-Galactose + D-Glucose  (cytosol)
   Genes: MelA

120. Galactokinase, EC 2.7.1.6
   ATP + D-Galactose <=> ADP + Alpha-D-Galactose 1-phosphate + H+  (cytosol)
   Genes: WcaK or GalK

121. UDPglucose--hexose-1-phosphate uridylyltransferase, EC 2.7.7.12
   Alpha-D-Galactose 1-phosphate + UDPglucose <=> D-Glucose 1-phosphate + UDPgalactose  (cytosol)
   Genes: GalT

122. Maltodextrin phosphorylase (maltopentaose), EC 2.4.1.1
   Maltopentaose + Phosphate <=> D-Glucose 1-phosphate + Maltotetraose  (cytosol)
   Genes: MalP

123. Maltodextrin phosphorylase (maltohexaose), EC 2.4.1.1
   Maltohexaose + Phosphate <=> D-Glucose 1-phosphate + Maltopentaose  (cytosol)
   Genes: MalP

124. Maltodextrin phosphorylase (maltoheptaose), EC 2.4.1.1
   Maltoheptaose + Phosphate <=> D-Glucose 1-phosphate + Maltohexaose  (cytosol)
   Genes: MalP

125. Amylomaltase (maltohexaose), EC 2.4.1.25
   Maltose + Maltohexaose => D-Glucose + Maltoheptaose  (cytosol)
   Genes: MalQ

126. Maltodextrin glucosidase (maltoheptaose), EC 3.2.1.20
   H2O + Maltoheptaose => D-Glucose + Maltohexaose  (cytosol)
   Genes: MalZ

127. Maltodextrin glucosidase (maltohexaose), EC 3.2.1.20
   H2O + Maltohexaose => D-Glucose + Maltopentaose  (cytosol)
   Genes: MalZ

128. Amylomaltase (maltopentaose), EC 2.4.1.25
   Maltose + Maltopentaose => D-Glucose + Maltohexaose  (cytosol)
   Genes: MalQ

129. Maltodextrin glucosidase (maltopentaose), EC 3.2.1.20, 3.2.1.74
   H2O + Maltopentaose => D-Glucose + Maltotetraose  (cytosol)
   Genes: MalZ

130. Amylomaltase (maltotetraose), EC 2.4.1.25
   Maltose + Maltotetraose => D-Glucose + Maltopentaose  (cytosol)
   Genes: MalQ

131. Maltodextrin glucosidase (maltotetraose)
   H2O + Maltotetraose => D-Glucose + Maltotriose  (cytosol)
   Genes: MalZ

132. Amylomaltase (maltotriose), EC 2.4.1.25
   Maltose + Maltotriose => D-Glucose + Maltotetraose  (cytosol)
   Genes: MalQ

133. Maltodextrin glucosidase (maltotriose), EC 3.2.1.20
   H2O + Maltotriose => D-Glucose + Maltose  (cytosol)
   Genes: MalZ

134. Maltose O-acetyltransferase, EC 2.3.1.79
   Acetyl-CoA + Maltose <=> Acetyl-maltose + Coenzyme A  (cytosol)
   Genes: Maa

135. UDPglucose 4-epimerase, EC 5.1.3.2
   UDPglucose <=> UDPgalactose  (cytosol)
   Genes: GalE

136. Galactitol-1-phosphate dehydrogenase, EC 1.1.1.251
   Galactitol 1-phosphate + Nicotinamide adenine dinucleotide <=> H+ + Nicotinamide adenine dinucleotide - reduced + D-Tagatose 6-phosphate  (cytosol)
   Genes: GatD

137. Phosphofructokinase, EC 2.7.1.11, 2.7.1.144, 2.7.1.56
   ATP + D-Tagatose 6-phosphate => ADP + H+ + D-Tagatose 1,6-biphosphate  (cytosol)
   Genes: PfkA

138. Glucuronate isomerase (D-glucuronate), EC 5.3.1.12
   D-Glucuronate <=> D-Fructuronate  (cytosol)
   Genes: UxaC

139. Mannonate oxidoreductase, EC 1.1.1.57
   D-Mannonate + Nicotinamide adenine dinucleotide <=> D-Fructuronate + H+ + Nicotinamide adenine dinucleotide - reduced  (cytosol)
   Genes: UxuB

140. Acetyl-CoA:hexanoate-CoA transferase, EC 2.8.3.8
   Acetyl-CoA + Hexanoate (n-C6:0) => Acetate + Hexanoyl-CoA (n-C6:0CoA)  (cytosol)
   Genes: AtoD and AtoA

141. Hydroxypyruvate reductase (NADH), EC 1.1.1.26, 1.1.1.29, 1.1.1.81
   H+ + Hydroxypyruvate + Nicotinamide adenine dinucleotide - reduced => (R)-Glycerate + Nicotinamide adenine dinucleotide  (cytosol)
   Genes: GhrA or GhrB

142. Hydroxypyruvate reductase (NADPH), EC 1.1.1.79, 1.1.1.81
   H+ + Hydroxypyruvate + Nicotinamide adenine dinucleotide phosphate - reduced => (R)-Glycerate + Nicotinamide adenine dinucleotide phosphate  (cytosol)
   Genes: GhrA or GhrB

143. B-galactosidase, EC 3.2.1.23, 3.2.1.108
   H2O + Lactose => D-Galactose + D-Glucose  (cytosol)
   Genes: LacZ

144. B-galactosidase, EC 3.2.1.23, 3.2.1.108
   H2O + Lactose => D-Galactose + D-Glucose  (periplasm)
   Genes: BglX

145. Lyxose isomerase, EC 5.3.1.-
   L-Lyxose => L-Xylulose  (cytosol)
   Genes: RhaA

146. L-xylulokinase, EC 2.7.1.53
   ATP + L-Xylulose => ADP + H+ + L-Xylulose 5-phosphate  (cytosol)
   Genes: AraB or LyxK

147. Malate decarboxylating oxidoreductase (decarboxylating), EC 1.1.1.83
   D-Malate + Nicotinamide adenine dinucleotide => CO2 + Nicotinamide adenine dinucleotide - reduced + Pyruvate  (cytosol)
   Genes: DmlA

148. 2-O-alpha-mannosyl-6-phosphate-D-glycerate hydrolase, EC 3.2.1.170
   H2O + 2(alpha-D-Mannosyl-6-phosphate)-D-glycerate => (R)-Glycerate + D-Mannose 6-phosphate  (cytosol)
   Genes: MngB

149. Mannose 6-phosphate phosphatase
   H2O + D-Mannose 6-phosphate => D-Mannose + Phosphate  (cytosol)
   Genes: YbiV

150. Hexokinase (D-mannose:ATP), EC 2.7.1.1, 2.7.1.7
   ATP + D-Mannose => ADP + H+ + D-Mannose 6-phosphate  (cytosol)

151. Phosphomannomutase, EC 5.4.2.8
   D-Mannose 1-phosphate <=> D-Mannose 6-phosphate  (cytosol)
   Genes: CpsG

152. D-mannonate hydrolyase, EC 4.2.1.8
   D-Mannonate => 2-Dehydro-3-deoxy-D-gluconate + H2O  (cytosol)
   Genes: UxuA

153. 2-Oxobutanoate formate lyase, EC 2.3.1.54
   2-Oxobutanoate + Coenzyme A => Formate + Propanoyl-CoA  (cytosol)
   Genes: ((PflA and PflB) and YfiD) or (PflA and PflB) or (PflA and TdcE)

154. Formyl-CoA Transferase, EC 2.8.3.16
   Formyl-CoA(4-) + Oxalate <=> Formate + Oxalyl-CoA  (cytosol)
   Genes: Frc

155. Oxalyl-CoA decarboxylase, EC 4.1.1.8
   H+ + Oxalyl-CoA => CO2 + Formyl-CoA(4-)  (cytosol)
   Genes: Oxc

156. Phosphoglycolate phosphatase, EC 3.1.3.18
   2-Phosphoglycolate + H2O => Glycolate + Phosphate  (cytosol)
   Genes: Gph

157. Glycolate oxidase
   Glycolate + Ubiquinone-8 => Glyoxylate + Ubiquinol-8  (cytosol)
   Genes: GlcD and GlcF and GlcE

158. Glycolate oxidase
   Glycolate + Menaquinone 8 => Glyoxylate + Menaquinol 8  (cytosol)
   Genes: GlcD and GlcF and GlcE

159. Glycolate oxidase
   2-Demethylmenaquinone 8 + Glycolate => 2-Demethylmenaquinol 8 + Glyoxylate  (cytosol)
   Genes: GlcD and GlcF and GlcE

160. Phytase (periplasm)
   6 H2O + Myo-Inositol hexakisphosphate => Myo-Inositol + 6 Phosphate  (periplasm)
   Genes: AppA

161. Ribose 1-phosphokinase
   ATP + Alpha-D-Ribose 1-phosphate => ADP + H+ + D-Ribose 1,5-bisphosphate  (cytosol)

162. Ribose-1,5-bisphosphokinase, EC 2.7.4.23
   ATP + D-Ribose 1,5-bisphosphate => ADP + 5-Phospho-alpha-D-ribose 1-diphosphate  (cytosol)
   Genes: PhnN

163. Ribose 5-phosphate phosphatase
   H2O + Alpha-D-Ribose 5-phosphate => Phosphate + D-Ribose  (periplasm)
   Genes: AphA

164. L-rhamnose isomerase, EC 5.3.1.14
   L-Rhamnose <=> L-Rhamnulose  (cytosol)
   Genes: RhaA

165. Rhamnulokinase, EC 2.7.1.5
   ATP + L-Rhamnulose => ADP + H+ + L-Rhamnulose 1-phosphate  (cytosol)
   Genes: RhaB

166. L(+)-tartrate dehydratase, EC 4.2.1.32
   L-tartrate => H2O + Oxaloacetate  (cytosol)
   Genes: TtdA and TtdB

167. Taurine dioxygenase, EC 1.14.11.17
   2-Oxoglutarate + O2 + Taurine => Aminoacetaldehyde + CO2 + H+ + Sulfite + Succinate  (cytosol)
   Genes: TauD

168. UDP-N-acetyl-D-galactosamine pyrophosphohydrolase (periplasm), EC 3.6.1.45
   H2O + UDP-N-acetyl-D-galactosamine => N-Acetyl-D-galactosamine 1-phosphate + 2 H+ + UMP  (periplasm)
   Genes: UshA

169. N-acetyl-D-galactosamine 1-phosphatase (periplasm), EC 3.1.3.10
   N-Acetyl-D-galactosamine 1-phosphate + H2O => N-Acetyl-D-galactosamine + Phosphate  (periplasm)

170. UDP-N-acetyl-D-glucosamine pyrophosphohydrolase (periplasm), EC 3.6.1.45
   H2O + UDP-N-acetyl-D-glucosamine => N-Acetyl-D-glucosamine 1-phosphate + 2 H+ + UMP  (periplasm)
   Genes: UshA

171. N-acetyl-D-glucosamine 1-phosphatase (periplasm), EC 3.1.3.10
   N-Acetyl-D-glucosamine 1-phosphate + H2O => N-Acetyl-D-glucosamine + Phosphate  (periplasm)

172. UDPgalactose pyrophosphohydrolase, EC 3.6.1.45
   H2O + UDPgalactose => Alpha-D-Galactose 1-phosphate + 2 H+ + UMP  (periplasm)
   Genes: UshA

173. D-galactose 1-phosphatase, EC 3.1.3.94
   Alpha-D-Galactose 1-phosphate + H2O => D-Galactose + Phosphate  (periplasm)
   Genes: Agp

174. UDPglucose pyrophosphohydrolase, EC 3.6.1.8, 3.6.1.45, 3.6.1.9
   H2O + UDPglucose => D-Glucose 1-phosphate + 2 H+ + UMP  (periplasm)
   Genes: UshA

175. UDP-D-glucuronate pyrophosphohydrolase (periplasm)
   H2O + UDP-D-glucuronate => D-Glucuronate 1-phosphate + 2 H+ + UMP  (periplasm)
   Genes: UshA

176. Glucuronate 1-phosphate phosphatase (periplasm)
   D-Glucuronate 1-phosphate + H2O => D-Glucuronate + Phosphate  (periplasm)

177. Alpha,alpha-trehalase (periplasm), EC 3.2.1.28
   H2O + Trehalose => 2 D-Glucose  (periplasm)
   Genes: TreA

178. Uridine hydrolase, EC 3.2.2.3
   H2O + Uridine => D-Ribose + Uracil  (cytosol)
   Genes: RihB or RihA or RihC

179. Xylose isomerase, EC 5.3.1.5
   D-Xylose <=> D-Xylulose  (cytosol)
   Genes: XylA

180. Xylulokinase, EC 2.7.1.17
   ATP + D-Xylulose => ADP + H+ + D-Xylulose 5-phosphate  (cytosol)
   Genes: AraB or XylB

181. Phosphopentomutase 2 (deoxyribose), EC 5.4.2.7
   2-Deoxy-D-ribose 1-phosphate <=> 2-Deoxy-D-ribose 5-phosphate  (cytosol)
   Genes: DeoB

182. Deoxyribose-phosphate aldolase, EC 4.1.2.4
   2-Deoxy-D-ribose 5-phosphate => Acetaldehyde + Glyceraldehyde 3-phosphate  (cytosol)
   Genes: DeoC

183. Phenylpropanoate Dioxygenase, EC 1.14.12.19
   H+ + Nicotinamide adenine dinucleotide - reduced + O2 + Phenylpropanoate => Cis-3-(3-carboxyethyl)-3,5-cyclohexadiene-1,2-diol + Nicotinamide adenine dinucleotide  (cytosol)
   Genes: HcaE and HcaF and HcaC and HcaD

184. 2,3-dihydroxyphenylpropionate dehydrogenase, EC 1.3.1.87
   Cis-3-(3-carboxyethyl)-3,5-cyclohexadiene-1,2-diol + Nicotinamide adenine dinucleotide => 3-(2,3-Dihydroxyphenyl)propanoate + H+ + Nicotinamide adenine dinucleotide - reduced  (cytosol)
   Genes: HcaB

185. 2-dehydro-D-gluconate reductase (NADH)
   2-Dehydro-D-gluconate + H+ + Nicotinamide adenine dinucleotide - reduced => D-Gluconate + Nicotinamide adenine dinucleotide  (cytosol)
   Genes: GhrB

186. 2-dehydro-D-gluconate reductase (NADPH), EC 1.1.1.215
   2-Dehydro-D-gluconate + H+ + Nicotinamide adenine dinucleotide phosphate - reduced => D-Gluconate + Nicotinamide adenine dinucleotide phosphate  (cytosol)
   Genes: GhrB

187. Aldehyde dehydrogenase (phenylacetaldehyde, NAD), EC 1.2.1.5, 1.2.1.39
   H2O + Nicotinamide adenine dinucleotide + Phenylacetaldehyde => 2 H+ + Nicotinamide adenine dinucleotide - reduced + Phenylacetic acid  (cytosol)
   Genes: FeaB

188. L-fucose isomerase, EC 5.3.1.3
   D Arabinose <=> D-Ribulose  (cytosol)
   Genes: FucI

189. Gamma-glutamyl-gamma aminobutyric acid dehydrogenase, EC 1.2.1.-
   Gamma-glutamyl-gamma-butyraldehyde + H2O + Nicotinamide adenine dinucleotide phosphate <=> Gamma-glutamyl-gamma aminobutyric acid + 2 H+ + Nicotinamide adenine dinucleotide phosphate - reduced  (cytosol)
   Genes: PuuC

190. Gamma-glutamyl-gamma-aminobutyric acid hydrolase, EC 3.5.1.94
   Gamma-glutamyl-gamma aminobutyric acid + H2O => 4-Aminobutanoate + L-Glutamate  (cytosol)
   Genes: PuuD

191. Gamma glutamyl putrescine synthase, EC 6.3.1.11
   ATP + L-Glutamate + Putrescine => ADP + Gamma-glutamyl-putrescine + H+ + Phosphate  (cytosol)
   Genes: PuuA

192. Gamma glutamyl putrescine oxidase
   Gamma-glutamyl-putrescine + H2O + O2 => Gamma-glutamyl-gamma-butyraldehyde + Hydrogen peroxide + Ammonium  (cytosol)
   Genes: PuuB

Genes: GhrB, MhpA, MalS, LyxK, BglA, AtoD, AtoA, Acs, MurQ, IdnO, KdsD, GutQ, NanA, FrmA, FeaB, PuuC, RihC, AldB, AlsK, RpiB, AllC, AlsE, NagA, UxaA, MalQ, NanE, NanK, HcaE, HcaF, HcaC, HcaD, AraA, YgeX, ChbF, DgoK, KdgK, DgoA, RihB, RihA, DhaK, DhaL, DhaM, PtsH, PtsI, HcaB, MhpB, DkgB, DkgA, NfsB, YiaK, DeoC, FumB, YbiV, UlaG, FucI, FucK, YgbL, FucA, Frc, FruK, FrlB, FrlC, FrlD, SuhB, AphA, GpsA, Maa, NagB, Agp, GarL, GudX, GudD, GarD, YjjN, DgoD, WcaK, GalK, GalM, MelA, GatD, GldA, PuuD, PuuB, PuuA, UxaC, GlcD, GlcF, GlcE, IdnD, Mak, GlpK, MhpC, MhpE, Hyi, GhrA, UlaD, YiaQ, LacZ, BglX, AldA, FucO, RhaA, MtlD, DmlA, UxuB, MngB, IdnK, GntK, PrpD, PrpB, PrpC, ManA, MalZ, MalP, ScpB, ScpA, UxuA, AcnB, PflA, PflB, YfiD, TdcE, MhpD, Oxc, PfkA, Gph, YqaB, Pgm, AppA, PhnN, Pta, RbsK, AraB, UlaF, YiaS, AraD, RhaB, RhaD, SrlD, UxaB, TtdA, TtdB, TauD, KbaZ, KbaY, GatZ, GatY, UshA, GalE, TreC, OtsB, OtsA, TreF, TreA, GalT, GlxR, GarR, AllD, CpsG, UlaE, XylA, XylB, ScpC, YhfW, DeoB